Cd79a: innate immunity interactions
Curated in InnateDB. Organism: Mus musculus.

Cd79a interacts with Tcf3 (physical association; Cd79a dna). unspecified method, PMID 12446773; chromatin immunoprecipitation assays, pro-B cell, PMID 19345119; chromatin immunoprecipitation assay, pro-B cell, PMID 20543837